Alkaloid biosynthesis in Aspergillus campestris (strain IBT 28561)

Class: Alkaloid biosynthesis

Member: Non-canonical nonribosomal peptide synthetase cpsA, gene cpsA, UniProt A0A2I1CSH4, EC 1.2.1.-
  L-valine + NADPH + ATP + H(+) => L-valinal + AMP + diphosphate + NADP(+) [RHEA:83455] PMID:38527935
  L-tryptophan + NADPH + ATP + H(+) => L-tryptophanal + AMP + diphosphate + NADP(+) [RHEA:83479] PMID:38527935
  Cofactors: pantetheine 4'-phosphate
  Function: Non-canonical nonribosomal peptide synthetase; part of the gene cluster that mediates the biosynthesis of campesine G, a dimeric indole piperazine alkaloid that shows good insecticidal activity Galleria mellonella (PubMed:38527935). CpsA catalyzes the first steps of the pathway by producing L-tryptophanal and L-valinal from their respective amino-acids. These products condensate spontaneously to form trypyl-valyl pyrazine also known as didehydrocampesine A (PubMed:38527935). The NmrA-like family domain-containing oxidoreductase cpsB is the next enzyme in cps pathway and reduces the unstable didehydrocampesine A to campesine A. The methyltransferase cpsF and the acetyltransferase cpsE both recognize N13 of piperazine ring to carry out methylation and acetylation of campesine A to produce campesine C and B, respectively. The cytochrome P450 monooxygenase cpsD then acts as a dimerase that catalyzes oxidative heterocoupling between campesine B and C to produce heterodimers with unexpected 6/5/6/6/6/6/5/6 eight-ring scaffold called campesine D. Finally,the cytochrome P450 monooxygenase cpsC is a regioselective dehydrogenase that catalyzes dehydrogenation reaction towards C2-N1 to produce campesine G (PubMed:38527935).
  Evidence for the pathway: experimental (PMID:38527935)
Member: NmrA-like family domain-containing oxidoreductase cpsB, gene cpsB, UniProt A0A2I1CSG7, EC 1.3.1.-
  didehydrocampesine A + 2 AH2 => campesine A + 2 A [RHEA:83463] PMID:38527935
  Function: Oxidoreductase; part of the gene cluster that mediates the biosynthesis of campesine G, a dimeric indole piperazine alkaloid that shows good insecticidal activity Galleria mellonella (PubMed:38527935). Within the pathway, cpsB reduces the unstable (S,S)-trypyl-valyl dihydropiperazine (didehydrocampesine A) intermediate to (S, S)-trypyl-valyl-piperazine (campesine A) using two equivalents of NAD(P)H (PubMed:38527935). The non-canonical non-ribosomal peptide synthetase cpsA catalyzes the first steps of the pathway by producing L-tryptophanal and L-valinal from their respective amino-acids. These products condensate spontaneously to form trypyl-valyl pyrazine also known as didehydrocampesine A. The NmrA-like family domain-containing oxidoreductase cpsB is the next enzyme in cps pathway and reduces the unstable didehydrocampesine A to campesine A. The methyltransferase cpsF and the acetyltransferase cpsE both recognize N13 of piperazine ring to carry out methylation and acetylation of campesine A to produce campesine C and B, respectively. The cytochrome P450 monooxygenase cpsD then acts as a dimerase that catalyzes oxidative heterocoupling between campesine B and C to produce heterodimers with unexpected 6/5/6/6/6/6/5/6 eight-ring scaffold called campesine D. Finally,the cytochrome P450 monooxygenase cpsC is a regioselective dehydrogenase that catalyzes dehydrogenation reaction towards C2-N1 to produce campesine G (PubMed:38527935).
  Evidence for the pathway: experimental (PMID:38527935)
Member: Cytochrome P450 monooxygenase cpsC, gene cpsC, UniProt A0A2I1CSH6, EC 1.-.-.-
  campesine D + reduced [NADPH--hemoprotein reductase] + O2 => campesine G + oxidized [NADPH--hemoprotein reductase] + 2 H2O + H(+) [RHEA:82843] PMID:38527935
  Cofactors: heme
  Function: Cytochrome P450 monooxygenase; part of the gene cluster that mediates the biosynthesis of campesine G, a dimeric indole piperazine alkaloid that shows good insecticidal activity Galleria mellonella (PubMed:38527935). Within the pathway, cpsC catalyzes regioselective dehydrogenation reaction towards C2-N1 of the (2H)-indole ring of campesine D to yield the final product, campesine G (PubMed:38527935). The non-canonical non-ribosomal peptide synthetase cpsA catalyzes the first steps of the pathway by producing L-tryptophanal and L-valinal from their respective amino-acids. These products condensate spontaneously to form trypyl-valyl pyrazine also known as didehydrocampesine A. The NmrA-like family domain-containing oxidoreductase cpsB is the next enzyme in cps pathway and reduces the unstable didehydrocampesine A to campesine A. The methyltransferase cpsF and the acetyltransferase cpsE both recognize N13 of piperazine ring to carry out methylation and acetylation of campesine A to produce campesine C and B, respectively. The cytochrome P450 monooxygenase cpsD then acts as a dimerase that catalyzes oxidative heterocoupling between campesine B and C to produce heterodimers with unexpected 6/5/6/6/6/6/5/6 eight-ring scaffold called campesine D. Finally,the cytochrome P450 monooxygenase cpsC is a regioselective dehydrogenase that catalyzes dehydrogenation reaction towards C2-N1 to produce campesine G (PubMed:38527935).
  Evidence for the pathway: experimental (PMID:38527935)
Member: Cytochrome P450 monooxygenase cpsD, gene cpsD, UniProt A0A2I1CSG1, EC 1.-.-.-
  campesine B + campesine C + reduced [NADPH--hemoprotein reductase] + O2 => campesine D + oxidized [NADPH--hemoprotein reductase] + 2 H2O + 2 H(+) [RHEA:82831] PMID:38527935
  2 campesine B + reduced [NADPH--hemoprotein reductase] + O2 => campesine F + oxidized [NADPH--hemoprotein reductase] + 2 H2O + H(+) [RHEA:82835] PMID:38527935
  campesine C + campesine A + reduced [NADPH--hemoprotein reductase] + O2 => campesine E + oxidized [NADPH--hemoprotein reductase] + 2 H2O + 2 H(+) [RHEA:82839] PMID:38527935
  Cofactors: heme
  Location: Membrane; Single-pass membrane protein
  Function: Cytochrome P450 monooxygenase; part of the gene cluster that mediates the biosynthesis of campesine G, a dimeric indole piperazine alkaloid that shows good insecticidal activity Galleria mellonella (PubMed:38527935). Within the pathway, cpsD acts as a dimerase that simultaneously catalyzes one C-C bond (C3-C3') and two C-N bonds (C2-N16' and C2'-N16) coupling reactions between campesines B and C to produce a heterodimer with unexpected 6/5/6/6/6/6/5/6 eight-ring scaffold called campesine D. CpsD is also able to catalyze oxidative heterocoupling od campesines A with B to produce campesine F and campesines A with C to produce campesine E (PubMed:38527935). The non-canonical non-ribosomal peptide synthetase cpsA catalyzes the first steps of the pathway by producing L-tryptophanal and L-valinal from their respective amino-acids. These products condensate spontaneously to form trypyl-valyl pyrazine also known as didehydrocampesine A. The NmrA-like family domain-containing oxidoreductase cpsB is the next enzyme in cps pathway and reduces the unstable didehydrocampesine A to campesine A. The methyltransferase cpsF and the acetyltransferase cpsE both recognize N13 of piperazine ring to carry out methylation and acetylation of campesine A to produce campesine C and B, respectively. The cytochrome P450 monooxygenase cpsD then acts as a dimerase that catalyzes oxidative heterocoupling between campesine B and C to produce heterodimers with unexpected 6/5/6/6/6/6/5/6 eight-ring scaffold called campesine D. Finally,the cytochrome P450 monooxygenase cpsC is a regioselective dehydrogenase that catalyzes dehydrogenation reaction towards C2-N1 to produce campesine G (PubMed:38527935).
  Evidence for the pathway: experimental (PMID:38527935)
Member: O-acetyltransferase cpsE, gene cpsE, UniProt A0A2I1CSH9, EC 2.3.1.-
  campesine A + acetyl-CoA => campesine C + CoA [RHEA:82827] PMID:38527935
  Evidence for the pathway: experimental (PMID:38527935)
Member: Methyltransferase cpsF, gene cpsF, UniProt A0A2I1CSH5, EC 2.1.1.-
  campesine A + S-adenosyl-L-methionine => campesine B + S-adenosyl-L-homocysteine + H(+) [RHEA:82823] PMID:38527935
  Evidence for the pathway: experimental (PMID:38527935)
